Reaction: Glycocholic acid 3-sulfate + adenosine 3',5'-bisphosphate = 3'-phosphoadenylyl sulfate + glycocholate
Not balanced or not checked.
Compounds:
- Glycocholic acid 3-sulfate (MNXM1092996; biggM:gca3s)
- adenosine 3',5'-bisphosphate (MNXM1103458; chebi:58343), C10H11N5O10P2, charge -4, SMILES NC1=NC=NC2=C1N=CN2[C@@H]1O[C@H](COP(=O)([O-])[O-])[C@@H](OP(=O)([O-])[O-])[C@H]1O
- 3'-phosphoadenylyl sulfate (MNXM1104555; chebi:58339), C10H11N5O13P2S, charge -4, SMILES NC1=NC=NC2=C1N=CN2[C@@H]1O[C@H](COP(=O)([O-])OS(=O)(=O)[O-])[C@@H](OP(=O)([O-])[O-])[C@H]1O
- glycocholate (MNXM1371202; chebi:29746), C26H42NO6, charge -1, SMILES C[C@H](CCC(=O)NCC(=O)[O-])[C@H]1CC[C@H]2[C@@H]3[C@H](O)C[C@@H]4C[C@H](O)CC[C@]4(C)[C@H]3C[C@H](O)[C@]12C

The same reaction in each source database:
- BiGG: H+ + Adenosine 3',5'-bisphosphate + Glycocholic acid 3-sulfate = 3'-Phosphoadenylyl sulfate + Glycocholate

Names: Glycocholic acid sulfotransferase

Source identifiers: BiGG GCASULT
MetaNetX MNXR157524
